Iron-sulfur cluster biosynthesis in Shewanella baltica (strain OS185)

Class: Cofactor biosynthesis

Member: Cysteine desulfurase IscS, gene iscS (Shew185_2386), UniProt A6WNY5, EC 2.8.1.7
  (sulfur carrier)-H + L-cysteine = (sulfur carrier)-SH + L-alanine [RHEA:43892]
  Cofactors: pyridoxal 5'-phosphate
  Location: Cytoplasm
  Evidence for the pathway: by sequence model
